MNXR140487: acetyl-CoA C-acyltransferase

Reaction: acetyl-CoA + (3E)-decenoyl-CoA = (5E)-3-oxo-dodec-5-enoyl-CoA + CoA
Mass and charge balanced.
Compounds:
- acetyl-CoA (MNXM1104266; chebi:57288), C23H34N7O17P3S, charge -4, SMILES CC(=O)SCCNC(=O)CCNC(=O)[C@H](O)C(C)(C)COP(=O)([O-])OP(=O)([O-])OC[C@H]1O[C@@H](N2C=NC3=C2N=CN=C3N)[C@H](O)[C@@H]1OP(=O)([O-])[O-]
- (3E)-decenoyl-CoA (MNXM1105996; chebi:84793), C31H48N7O17P3S, charge -4, SMILES CCCCCC/C=C/CC(=O)SCCNC(=O)CCNC(=O)[C@H](O)C(C)(C)COP(=O)([O-])OP(=O)([O-])OC[C@H]1O[C@@H](N2C=NC3=C2N=CN=C3N)[C@H](O)[C@@H]1OP(=O)([O-])[O-]
- (5E)-3-oxo-dodec-5-enoyl-CoA (MNXM722950; metacycM:CPD-15691), C33H50N7O18P3S, charge -4, SMILES CCCCCC/C=C/CC(=O)CC(=O)SCCNC(=O)CCNC(=O)[C@H](O)C(C)(C)COP(=O)([O-])OP(=O)([O-])OC[C@H]1O[C@@H](N2C=NC3=C2N=CN=C3N)[C@H](O)[C@@H]1OP(=O)([O-])[O-]
- CoA (MNXM727276; chebi:57287), C21H32N7O16P3S, charge -4, SMILES CC(C)(COP(=O)([O-])OP(=O)([O-])OC[C@H]1O[C@@H](N2C=NC3=C2N=CN=C3N)[C@H](O)[C@@H]1OP(=O)([O-])[O-])[C@@H](O)C(=O)NCCC(=O)NCCS
EC numbers: 2.3.1.16 (acetyl-CoA C-acyltransferase)

The same reaction in each source database:
- MetaCyc RXN-14803: (3E)-dec-3-enoyl-CoA + acetyl-CoA <= (5E)-3-oxo-dodec-5-enoyl-CoA + coenzyme A
- ModelSEED rxn42813: Acetyl-CoA + (3E)-dec-3-enoyl-CoA = CoA + (5E)-3-oxo-dodec-5-enoyl-CoA
